CaM-KII alpha
Mus musculus, Phospho.ELM

Substrates and sites (5):
- Gabrb1 (gamma-aminobutyric acid type A receptor subunit beta 1): S409 SASIQYRKPLSSREGFGRGLD; S434 PGKGRIRRRASQLKVKIPDLT; PMID 8027073
- Gabrg2 (gamma-aminobutyric acid type A receptor, subunit gamma 2): S381 KKKNPLLRMFSFKAPTIDIRP; S393 KAPTIDIRPRSATIQMNNATH; T395 PTIDIRPRSATIQMNNATHLQ; PMID 8027073
- Il6st (interleukin 6 signal transducer): S780 PSVQVFSRSESTQPLLDSEER; PMID 16036214
- Myog (myogenin): T87 SVSVDRRRAATLREKRRLKKV; PMID 14751541
- Pln (phospholamban): S16 YLTRSAIRRASTIEMPQQARQ; T17 LTRSAIRRASTIEMPQQARQN; PMID 2544595, 10988285
